Target: TMEM11
Organism: Homo sapiens
Identifier: P17152
Protein name: Transmembrane protein 11, mitochondrial

Regulation collected from pathway and interaction resources:
AR (Androgen receptor) regulates transcription of TMEM11 [HTRIdb; PMID 20610535]
STAT6 (Signal transducer and activator of transcription 6) regulates transcription of TMEM11 [PAZAR; PMID 21828071]
ZBTB17 (Zinc finger and BTB domain-containing protein 17) induces transcription of TMEM11 [IntAct; PMID 26766587]
Binding partners, no direction known: BNIP3 [HINT, HPRD, InnateDB, IntAct, SPIKE; PMID 33961781, 16189514, 25416956, 27107012, 32296183]; BNIP3L [HPRD, HuRI, InnateDB, IntAct, SPIKE; PMID 16189514, 25416956, 27107012, 32296183]; CREB3L1 [HuRI, IntAct; PMID 21516116, 32296183]; FATE1 [HuRI, IntAct; PMID 21516116, 32296183]; KASH5 [HuRI, IntAct; PMID 27107012, 32296183]; SCMH1 [HPRD, SPIKE; PMID 16169070, 17145710]; TNFSF14 [HINT, HuRI, IntAct; PMID 33961781, 32296183]

Intercellular roles and location: extracellular, intracellular, plasma membrane transmembrane, receptor, transmembrane